# VCPKMT
Type: protein
Organism: Homo sapiens
Identifier: Q9H867
Protein name: Protein N-lysine methyltransferase METTL21D

Curated causal relations that act on it:
- ASPSCR1 (Tether containing UBX domain for GLUT4) up-regulates VCPKMT by binding.
  Evidence (PMID 23349634; Homo sapiens): In the case of vcp, methylation by mettl21d was stimulated by the addition of the ubx cofactor aspscr1, which we show directly interacts with the methyltransferase.